Organism: Homo sapiens
Category: Metabolite Pathway / Drug Action

## Compounds and other labels in the diagram
Ziprasidone

Pathway: Ziprasidone Drug Metabolism Action Pathway (SMP0142707, PW144375)